SynGO synapse annotation of Afdn
GO-CAM causal activity model. Organism: Mus musculus.
Rationale: Figure 2c: Adult mouse hippocampal sections were singly stained with rabbit polyclonal anti-l-afadin, followed by immunoelectron microscopy with the silver-enhanced immunogold method. Afadin (AFDN) was detected on both the pre- and post-synaptic plasma membrane facing the synaptic cleft. "It is therefore likely that at puncta adherentia junctions of these synapses, nectin-1 and -3 form a hetero-trans-dimer that is associated with l-afadin on both sides of the junctions." Figure 4b: a similar localization was observed in developing mouse hippocampal sections on P4, P7, and P14.. Experimental description: Results, Figure 2 legend: "Adult mouse hippocampal sections were singly stained with the rabbit polyclonal anti-nectin-1, rabbit polyclonal anti-nectin-3, or rabbit polyclonal anti-l-afadin Ab," antibody: "A rabbit polyclonal anti-l-afadin Ab, which specifically recognizes l-afadin, but not s-afadin, was made as described by Mandai et al. (1997)." PMID:9334353
Gene products: Afdn

Annotated activities:
1. activity of Afdn [electron microscopy, immunodetection assay: PMID 11827984]
   occurs in: postsynaptic density membrane (part of hippocampal mossy fiber to CA3 synapse) [PMID 11827984]